Relations of Homo sapiens SLC16A7 in Recon X, through Pathway Commons
Pathway Commons derived these pairs by rule from the database's reactions. Any PMIDs belong to those reactions, and may not test the pair.

SLC16A7 catalyses a step that follows the step catalysed by AACS [PMID 7835905, 8476015, 9425115, 9508842, 9649795, 9786900 and 5 more]; AGXT [PMID 1703535, 9038835, 9783918, 9786900, 12705896, 12739169]; ALDH1A1 [PMID 2296157, 6487654, 7835905, 8476015, 9425115, 9508842 and 9 more]; ALDH1A2 [PMID 2296157, 6487654, 7835905, 8476015, 9425115, 9508842 and 9 more]; ALDH1A3 [PMID 2296157, 6487654, 7835905, 8476015, 9425115, 9508842 and 9 more]; ALDH3A1 [PMID 2296157, 6487654, 7835905, 8476015, 9425115, 9508842 and 9 more]; ALDH3A2 [PMID 2296157, 6487654, 7835905, 8476015, 9425115, 9508842 and 9 more]; ALDH3B1 [PMID 2296157, 6487654, 7835905, 8476015, 9425115, 9508842 and 9 more]; ALDH3B2 [PMID 2296157, 6487654, 7835905, 8476015, 9425115, 9508842 and 9 more]; ALDH7A1 [PMID 2296157, 6487654, 7835905, 8476015, 9425115, 9508842 and 9 more]; ALDH9A1 [PMID 2296157, 6487654, 7835905, 8476015, 9425115, 9508842 and 9 more]; APRT [PMID 6014, 20958, 4383524, 4391087, 7107625, 7107626 and 14 more]; CYB5D1 [PMID 7835905, 8476015, 9425115, 9508842, 9649795, 9786900 and 6 more]; DAO [PMID 9153402, 9786900, 12705896, 12739169]; FAH [PMID 7835905, 8476015, 9425115, 9508842, 9649795, 9786900 and 4 more]; GPT [PMID 7835905, 8476015, 9425115, 9508842, 9649795, 9786900 and 6 more]; GPT2 [PMID 7835905, 8476015, 9425115, 9508842, 9649795, 9786900 and 6 more]; HAGH [PMID 7835905, 8476015, 8550579, 9425115, 9508842, 9649795 and 7 more]; HPRT1 [PMID 6014, 20958, 4383524, 4391087, 7107625, 7107626 and 14 more]; ITPA [PMID 7449128, 9786900, 9927705, 12042361, 12705896, 12739169 and 1 more]; LDHA [PMID 10108, 21765, 2440048, 7835905, 8476015, 9425115 and 12 more]; LDHAL6A [PMID 10108, 21765, 2440048, 7835905, 8476015, 9425115 and 12 more]; LDHAL6B [PMID 10108, 21765, 2440048, 7835905, 8476015, 9425115 and 12 more]; LDHB [PMID 10108, 21765, 2440048, 7835905, 8476015, 9425115 and 12 more]; LDHD [PMID 7835905, 8476015, 9425115, 9508842, 9649795, 9786900 and 8 more].
SLC16A7 catalyses a step that follows the step catalysed by ME1 [PMID 1993674, 7835905, 8476015, 9425115, 9508842, 9649795 and 6 more]; MPST [PMID 4828222, 7835905, 8476015, 9425115, 9508842, 9649795 and 6 more]; NME1 [PMID 7835905, 8476015, 8967971, 9425115, 9508842, 9649795 and 7 more]; NME1-NME2 [PMID 7835905, 8476015, 8967971, 9425115, 9508842, 9649795 and 7 more]; NME2 [PMID 7835905, 8476015, 8967971, 9425115, 9508842, 9649795 and 7 more]; NME3 [PMID 7835905, 8476015, 8967971, 9425115, 9508842, 9649795 and 7 more]; NME4 [PMID 7835905, 8476015, 8967971, 9425115, 9508842, 9649795 and 7 more]; NME5 [PMID 7835905, 8476015, 8967971, 9425115, 9508842, 9649795 and 7 more]; NME6 [PMID 7835905, 8476015, 8967971, 9425115, 9508842, 9649795 and 7 more]; NME7 [PMID 7835905, 8476015, 8967971, 9425115, 9508842, 9649795 and 7 more]; PKLR [PMID 7835905, 8476015, 8967971, 9425115, 9508842, 9649795 and 7 more]; PKM [PMID 7835905, 8476015, 8967971, 9425115, 9508842, 9649795 and 7 more]; SLC16A3 [PMID 7835905, 8476015, 9425115, 9508842, 9649795, 9786900 and 5 more]; SLC7A6 [PMID 7835905, 8476015, 9425115, 9508842, 9649795, 9786900 and 5 more]; SLC7A9 [PMID 7835905, 8476015, 9425115, 9508842, 9649795, 9786900 and 7 more]; TMEM54 [PMID 7835905, 8476015, 9425115, 9508842, 9649795, 9786900 and 5 more]; UEVLD [PMID 10108, 21765, 2440048, 7835905, 8476015, 9425115 and 12 more].
SLC16A7 catalyses a step that precedes the step catalysed by AACS [PMID 7835905, 8476015, 9425115, 9508842, 9649795, 9786900 and 5 more]; AGXT [PMID 6783036, 9783918, 9786900, 10960483, 12705896, 12739169]; APRT [PMID 6014, 20958, 4383524, 4391087, 7107625, 7107626 and 14 more]; AQP9 [PMID 7835905, 8476015, 9425115, 9508842, 9649795, 9733774 and 9 more]; CAD [PMID 6469715, 7835905, 8476015, 9425115, 9508842, 9649795 and 7 more]; CYB5D1 [PMID 7835905, 8476015, 9425115, 9508842, 9649795, 9786900 and 7 more]; CYP2E1 [PMID 1537826, 7835905, 8476015, 8853285, 9425115, 9508842 and 7 more]; GPT [PMID 1931970, 7835905, 8476015, 9425115, 9508842, 9649795 and 7 more]; GPT2 [PMID 7835905, 8476015, 9425115, 9508842, 9649795, 9786900 and 6 more]; HPRT1 [PMID 6014, 20958, 4383524, 4391087, 7107625, 7107626 and 14 more]; ITPA [PMID 7449128, 9786900, 9927705, 12042361, 12705896, 12739169 and 1 more]; LDHA [PMID 10108, 21765, 2440048, 7835905, 8476015, 9425115 and 13 more]; LDHAL6A [PMID 10108, 21765, 2440048, 7835905, 8476015, 9425115 and 12 more]; LDHAL6B [PMID 10108, 21765, 2440048, 7835905, 8476015, 9425115 and 12 more]; LDHB [PMID 10108, 21765, 2440048, 7835905, 8476015, 9425115 and 13 more]; LDHD [PMID 7835905, 8476015, 9425115, 9508842, 9649795, 9786900 and 8 more]; NME1 [PMID 1296212, 3003500, 4762917, 4797019, 4822504, 5059882 and 14 more]; NME1-NME2 [PMID 1296212, 3003500, 4762917, 4797019, 4822504, 5059882 and 14 more]; NME2 [PMID 1296212, 3003500, 4762917, 4797019, 4822504, 5059882 and 14 more]; NME3 [PMID 1296212, 3003500, 4762917, 4797019, 4822504, 5059882 and 14 more]; NME4 [PMID 1296212, 3003500, 4762917, 4797019, 4822504, 5059882 and 14 more]; NME5 [PMID 1296212, 3003500, 4762917, 4797019, 4822504, 5059882 and 14 more]; NME6 [PMID 1296212, 3003500, 4762917, 4797019, 4822504, 5059882 and 14 more]; NME7 [PMID 1296212, 3003500, 4762917, 4797019, 4822504, 5059882 and 14 more]; PKLR [PMID 1296212, 3003500, 4762917, 4797019, 4822504, 5059882 and 14 more].
SLC16A7 catalyses a step that precedes the step catalysed by PKM [PMID 1296212, 3003500, 4762917, 4797019, 4822504, 5059882 and 14 more]; SLC16A3 [PMID 7835905, 8476015, 9425115, 9508842, 9649795, 9786900 and 5 more]; SLC7A6 [PMID 7835905, 8476015, 9425115, 9508842, 9649795, 9786900 and 5 more]; SLC7A9 [PMID 7835905, 8476015, 9425115, 9508842, 9649795, 9786900 and 7 more]; UEVLD [PMID 10108, 21765, 2440048, 7835905, 8476015, 9425115 and 12 more].
SLC16A7 controls transport of the chemical (R)-lactate [PMID 7835905, 8476015, 9425115, 9508842, 9649795, 9786900 and 5 more]; (S)-lactate [PMID 7835905, 8476015, 9425115, 9508842, 9649795, 9786900 and 6 more]; 2-hydroxybutyric acid [PMID 7835905, 8476015, 9425115, 9508842, 9649795, 9786900 and 4 more]; acetoacetate [PMID 7835905, 8476015, 9425115, 9508842, 9649795, 9786900 and 4 more]; acetone [PMID 7835905, 8476015, 9425115, 9508842, 9649795, 9786900 and 4 more]; pyruvate [PMID 7835905, 8124722, 8476015, 9425115, 9508842, 9649795 and 14 more].